ammonium (Homo sapiens): relations recorded in HumanCyc
These relations were computed from reaction records, so a cited paper may support only one of the underlying steps.

ammonium is produced from 2-aminoacrylate; 2-iminobutanoic acid zwitterion; 4-Imidazolone-5-propanoate(1-); 4-oxoglutaramate; D-alpha-amino acid; L-argininium(1+); L-aspartate(1-); L-serine zwitterion; S-substituted L-cysteine; adenosine 5'-monophosphate(2-) [PMID 1429593, 9857047]; ammeline; ammonia; ammonioacetone [PMID 10328770, 12878330]; an aliphatic amine; biotin amide; cadaverine(2+); carbamate; diamine; hydrogen donor; iminoaspartate; indole-3-acetonitrile; nitrile; oleamide; primary amine; proteinogenic amino acid.
ammonium is used to produce L-asparagine zwitterion; adenosine 5'-monophosphate(2-) [PMID 23169644, 23468660, 23486472]; carbamate; guanosine 5'-monophosphate(2-) [PMID 6260205, 6698284, 7559506, 7706277, 8089153, 12009299 and 1 more].
ammonium reacts with IMP(2-) [PMID 12009299, 12669231]; L-aspartate(1-); carboxyphosphate(2-).